Equation: (3S,4R)-3,4-dihydroxycyclohexa-1,5-diene-1,4-dicarboxylate + NAD(+) = 3,4-dihydroxybenzoate + CO2 + NADH
Participants:
- (3S,4R)-3,4-dihydroxycyclohexa-1,5-diene-1,4-dicarboxylate: CHEBI:57412; formula C8H6O6, charge -2; SMILES O=C([O-])C1=C[C@H](O)[C@@](O)(C(=O)[O-])C=C1
- NAD(+) [NAD(1−)]: CHEBI:57540; formula C21H26N7O14P2, charge -1; SMILES NC(=O)c1ccc[n+]([C@@H]2O[C@H](COP(=O)([O-])OP(=O)([O-])OC[C@H]3O[C@@H](n4cnc5c(N)ncnc54)[C@H](O)[C@@H]3O)[C@@H](O)[C@H]2O)c1
- 3,4-dihydroxybenzoate: CHEBI:36241; formula C7H5O4, charge -1; SMILES O=C([O-])c1ccc(O)c(O)c1
- CO2 [carbon dioxide]: CHEBI:16526; formula CO2, charge 0; SMILES O=C=O
- NADH [NADH(2−)]: CHEBI:57945; formula C21H27N7O14P2, charge -2; SMILES NC(=O)C1=CN([C@@H]2O[C@H](COP(=O)([O-])OP(=O)([O-])OC[C@H]3O[C@@H](n4cnc5c(N)ncnc54)[C@H](O)[C@@H]3O)[C@@H](O)[C@H]2O)C=CC1
Reaction SMILES (left to right): O=C([O-])C1=C[C@H](O)[C@@](O)(C(=O)[O-])C=C1.NC(=O)C1=CC=C[N+]([C@@H]2O[C@H](COP(=O)([O-])OP(=O)([O-])OC[C@H]3O[C@@H](N4C=NC5=C4N=CN=C5N)[C@H](O)[C@@H]3O)[C@@H](O)[C@H]2O)=C1>>O=C([O-])C1=CC(O)=C(O)C=C1.O=C=O.NC(=O)C1=CN([C@@H]2O[C@H](COP(=O)([O-])OP(=O)([O-])OC[C@H]3O[C@@H](N4C=NC5=C4N=CN=C5N)[C@H](O)[C@@H]3O)[C@@H](O)[C@H]2O)C=CC1
Status: approved, chemically balanced.

Enzymes curated in Swiss-Prot (2 proteins, 2 organisms):
- Comamonas sp: tphBI (Q3C1E1; experimental; PMID:16517628)
- Comamonas testosteroni (Pseudomonas testosteroni): tphB (Q5D0X4)

Literature: PMID:16517628, PMID:8565920

Enzyme classification: EC 1.3.1.53, (3S,4R)-3,4-dihydroxycyclohexa-1,5-diene-1,4-dicarboxylate dehydrogenase
Gene Ontology function: GO:0047120 (3S,4R)-3,4-dihydroxycyclohexa-1,5-diene-1,4-dicarboxylate dehydrogenase activity
Cross-references: MetaCyc 1.3.1.53-RXN; KEGG R01633
Rhea entry RHEA:10744.
